Pathway figure: Notch signaling pathway
Paper: Significance of Notch Signaling in Salivary Gland Development and Diseases. Margherita Sisto, et al. J Clin Med. 2025 May;14(10). PMC12112713, F2
Automatic matches of the figure's words to Homo sapiens gene names (unchecked): JAG2, JAG1, DLL3, DLL1, DLL4, FURIN, PINK1

Caption: Overview of the Notch signaling pathway. Canonical Notch signaling pathway. Notch receptors are synthesized as single-chain precursors, transported and glycosylated at the EGF-like repeat domain in the endoplasmic reticulum, and undergo S1 cleavage in the Golgi by furin into an extracellular and a transmembrane subunit. Then, the matured proteins are transported and transferred in the plasma membrane. Interaction between Notch receptors and their ligands creates a pulling force that allows ADAM proteases to remove the extracellular subunit and the γ-secretase complex to cleave the receptor (at the S2 and S3 cleave site, respectively), releasing the intracellular domain (NICD) to the cytoplasm of the signal-receiving cell. After S2 cleavage, the remaining part of the Notch receptor is called NEXT. NEXT is further cleaved at the S3 site, releasing NICD or transported into lysosomes for degradation. Concurrently, the extracellular segment of the Notch (NECD) and the ligand are internalized by the signal-sending cell. In signal-sending cells, Notch ligands are distributed on the cell membrane and can bind to Notch receptors on signal-receiving cells. However, the ligands are inactive before ubiquitylation. After ubiquitylation, ligands can be endocytosed, thus producing a pulling force for the binding receptors. The second proteolytic cleavage generates the translocation of the NICD into the nucleus. In the nucleus, NICD binds with a transcription factor, RBP-Jκ (also known as CSL, coactivator Mastermind-like (MAML) proteins), and constitutes an activated transcriptional complex. Then, the activated complex upregulates the expression of target genes. Non-canonical pathway. Non-canonical signaling pathways are able to trigger signaling independently by interaction of CSL. NICD can interact with the Wnt, IL-6/JAK/STAT, PI3K/AKT, NF-kB, PINK1/mTORC2/AKT pathways at the cytoplasmic and/or nuclear level to regulate the transcription of target genes. ADAM (A Disintegrin And Metalloproteinase); AKT (AKT Serine/Threonine Kinase); IL-6 (Interleukin-6); JAK (Janus Activated Kinase); mTORC2 (mammalian target of rapamycin complex 1); NF-kB (Nuclear factor kappa B); NEXT (Notch extracellular truncation); PINK1 (PTEN-induced putative kinase); PI3K (phosphoinositide 3-kinase/protein kinase B); Wnt (wingless-type)
